Relationship between amyloid-beta and brain capillary endothelial cells in Alzheimer’s disease
The relationship between amyloid-beta and brain capillary endothelial cells in Alzheimer’s disease. Yan-Li Zhang, et al. Neural Regen Res. 2022 Nov;17(11):2355-2363. PMC9120708, F2

Receptors and transporters mediate Aβ transport across the blood-brain barrier.① By binding to PICALM, the Aβ-LRP1 complex is integrated into a clathrin-coated pit and then cleared from the brain via transcytosis or directed to lysosome for degradation. ② Aβ-apoE2 or Aβ-apoE3 complex binds to LRP1 and forms endophagocytic vesicles, which are then discharged at the plasma membrane on the other side of the endothelial cell via transcytosis. ③ Aβ-apoE4 complex interacts with very low density lipoprotein receptor (VLDLR) and is slowly endocytosed, then cleared from the endothelial cells by transcytosis. ④ Aβ-clusterin complex can bind to LRP2 receptor on both sides of the endothelial cell membrane for bidirectional transport, but LRP2 is usually occupied by clusterin rather than Aβ-clusterin complex on the luminal side, so the net flow is Aβ outflow. ⑤ FcRn mediates IgG-Aβ transport from the brain into blood via transcytosis. ⑥ Luminally expressed RAGE binds to circulating Aβ and transcytoses it from blood to the brain. Both FcRn- and RAGE-mediated Aβ clearance may be involved in the endosomal/lysosomal pathway. ⑦ P-gp may assist LRP1-mediated Aβ transport and pump Aβ directly into the blood from the lumenal side of endothelial cells. P-gp and BCRP also assist in the excretion of circulating Aβ transported by RAGE into endothelial cells. ⑧ ABCA1 does not directly mediate Aβ trafficking across the BBB; it promotes proteolytic degradation of Aβ in the brain parenchyma and affects the clearance of Aβ across the BBB by regulating lipogenation of apoE. ⑨ LRP1 first mediates Aβ endocytosis, and then Aβ is transported from the abluminal side to the luminal side of the endothelial cells. Subsequently, P-gp and ABCC1 export Aβ from the luminal membrane of endothelial cells to the systemic circulation. ApoE: apolipoprotein E; Aβ: amyloid-beta; BCRP(ABCG2): breast cancer resistance protein; LRP: low density lipoprotein receptor(LDLR)-related protein; P-gp: P-glycoprotein; PICALM: phosphatidylinositol binding clathrin assembly protein; RAGE: advanced glycation end products; VLDLR: very low density lipoprotein receptor.
